Buclizine H1-Antihistamine Blood Vessel Constriction Action Pathway (SMP0175012)

Organism: Homo sapiens
Category: Metabolite Pathway / Drug Action

Summary:
Buclizine is an antihistamine and antiemetic drug for the treatment of allergy symptoms and prevention of nausea and vomiting. H1-antihistamines interfere with the agonist action of histamine at the H1 receptor and are administered to attenuate inflammatory process in order to treat conditions such as allergic rhinitis, allergic conjunctivitis, and urticaria. H1-antihistamines act on H1 receptors in T-cells to inhibit the immune response, in blood vessels to constrict dilated blood vessels, and in smooth muscles of lungs and intestines to relax those muscles. Allergies causes blood vessel dilation which causes swelling (edema) and fluid leakage. Buclizine inhibits the H1 histamine receptor on blood vessel endothelial cells. This normally activates the Gq signalling cascade which activates phospholipase C which catalyzes the production of Inositol 1,4,5-trisphosphate (IP3) and Diacylglycerol (DAG). Because of the inhibition, IP3 doesn't activate the release of calcium from the sarcoplasmic reticulum, and DAG doesn't activate the release of calcium into the cytosol of the endothelial cell. This causes a low concentration of calcium in the cytosol, and it, therefore, cannot bind to calmodulin. Calcium bound calmodulin is required for the activation of the calmodulin-binding domain of nitric oxide synthase. The inhibition of nitric oxide synthesis prevents the activation of myosin light chain phosphatase. This causes an accumulation of myosin light chain-phosphate which causes the muscle to contract and the blood vessel to constrict, decreasing the swelling and fluid leakage from the blood vessels caused by allergens.

Proteins:
Protein kinase C alpha type (PRKCA, P17252); Histamine H1 receptor (HRH1, P35367); Nitric oxide synthase, endothelial (NOS3, P29474); Voltage-dependent P/Q-type calcium channel subunit alpha-1A (CACNA1A, O00555); Voltage-dependent L-type calcium channel subunit beta-1 (CACNB1, Q02641); Voltage-dependent calcium channel subunit alpha-2/delta-2 (CACNA2D2, Q9NY47); Inositol 1,4,5-trisphosphate receptor type 1 (ITPR1, Q14643); Myosin light chain 3 (MYL3, P08590); Calmodulin-1 (CALM1, P0DP23); Myosin light chain kinase, smooth muscle (MYLK, Q15746); Phospholipase; Calmodulin

Genes in the diagram:
GNAQ, PLCB1, PPP1CB

Compounds and other labels in the diagram:
Activation; Buclizine; Calcium; Citrulline; diacylglycerol; FAD; Flavin Mononucleotide; Histamine; Hydrogen Ion; Inhibition; Inositol 1,4,5-trisphosphate; L-Arginine; Magnesium; Manganese; NADP; NADPH; Nitric oxide; Oxygen; Phosphatidylinositol 4,5-bisphosphate; Protein; Tetrahydrobiopterin; Water

References:
PMID 22035879, PMID 7913608, PMID 2174351, PMID 11752352, PMID 2890562, PMID 6701456, PMID 1678430, PMID 4074605, PMID 6449094, PMID 6385987, PMID 7925473, PMID 12508121, PMID 3417683, PMID 3357795, PMID 2789520, PMID 11118617, PMID 10760467